Indole alkaloid biosynthesis (pathway)

ModelSEED model template for archaea, version 6. Each reaction is followed by the functional roles that bring it into a model.

H2O + H+ + Strictosidine <=> Tryptamine + Secologanin (rxn02655; conditional)
H2O + Strictosidine <=> D-Glucose + Strictosidine aglycone (rxn02704; conditional)
NADP + Geissoschizine <=> NADPH + 4,21-Dehydrogeissoschizine (rxn02722; conditional)
4,21-Dehydrogeissoschizine <=> H+ + Cathenamine (rxn04078; gapfilling)
NADPH + H+ + Cathenamine <=> NADP + Ajmalicine (rxn04079; gapfilling)
H2O + Polyneuridine aldehyde => CO2 + Methanol + 16-Epivellosimine (rxn04058; conditional)
16-Epivellosimine <=> Vellosimine (rxn04059; gapfilling)
NADP + Sarpagan-17-ol <=> NADPH + H+ + Vellosimine (rxn04060; conditional)
NADPH + O2 + H+ + Sarpagan-17-ol => H2O + NADP + Sarpagine (rxn04061; conditional)
Strictosidine aglycone <=> Dialdehyde (rxn04076; gapfilling)
H+ + Dialdehyde <=> H2O + 4,21-Dehydrocorynantheine aldehyde (rxn04077; gapfilling)
4,21-Dehydrocorynantheine aldehyde <=> 4,21-Dehydrogeissoschizine (rxn04057; gapfilling)
4,21-Dehydrogeissoschizine <=> H+ + 19-epi-Cathenamine (rxn04104; gapfilling)
NADPH + H+ + 19-epi-Cathenamine <=> NADP + 19-epi-Ajmalicine (rxn04105; gapfilling)
Stemmadenine <=> H2O + H+ + Tabersonine (rxn04084; gapfilling)
NADPH + O2 + H+ + Tabersonine => H2O + NADP + 16-Hydroxytabersonine (rxn04086; conditional)
S-Adenosyl-L-methionine + 16-Hydroxytabersonine <=> S-Adenosyl-homocysteine + H+ + 16-Methoxytabersonine (rxn04114; conditional)
H2O + 16-Methoxytabersonine <=> 16-Methoxy-2,3-dihydro-3-hydroxytabersonine (rxn04087; gapfilling)
S-Adenosyl-L-methionine + 16-Methoxy-2,3-dihydro-3-hydroxytabersonine <=> S-Adenosyl-homocysteine + H+ + Deacetoxyvindoline (rxn02819; conditional)
O2 + 2-Oxoglutarate + Deacetoxyvindoline => CO2 + Succinate + Deacetylvindoline (rxn04088; conditional)
Acetyl-CoA + Deacetylvindoline => CoA + Vindoline (rxn02311; conditional)
Vindoline + Catharanthine <=> 3',4'-Anhydrovinblastine (rxn04089; gapfilling)
Stemmadenine <=> H2O + Catharanthine (rxn04085; gapfilling)
H2O + 3',4'-Anhydrovinblastine <=> Vinblastine (rxn04090; gapfilling)
NADP + 17-O-Acetylnorajmaline <=> NADPH + 2 H+ + 1,2-Dihydrovomilenine (rxn04109; conditional)
NADP + 1,2-Dihydrovomilenine <=> NADPH + H+ + Vomilenine (rxn04108; conditional)
UDP-glucose + Vomilenine <=> UDP + Raucaffricine (rxn04112; conditional)
H2O + Raucaffricine <=> D-Glucose + Vomilenine (rxn02631; conditional)
H2O + 17-O-Acetylnorajmaline <=> Acetate + H+ + Norajmaline (rxn04110; conditional)
S-Adenosyl-L-methionine + Norajmaline <=> S-Adenosyl-homocysteine + H+ + Ajmaline (rxn04111; gapfilling)
NADPH + H+ + Cathenamine <=> NADP + Tetrahydroalstonine (rxn04080; gapfilling)
NADPH + O2 + H+ + Tabersonine => H2O + NADP + Lochnericine (rxn04097; gapfilling)
H2O + Tabersonine <=> Minovincinine (rxn04100; gapfilling)
Acetyl-CoA + Minovincinine => CoA + Echitovenine (rxn04101; gapfilling)
Acetyl-CoA + 16-Epivellosimine => CoA + Vinorine (rxn04106; conditional)
NADPH + O2 + H+ + Vinorine => H2O + NADP + Vomilenine (rxn04107; conditional)